Pgrmc2 (MGI:MGI:1918054)
GO-CAM causal activity model. Organism: Mus musculus.

Annotated activities:
- Pgrmc2 has protein binding; input Glcci1 [PMID 11591653]